MNXR113832: agmatine:[tRNA(Ile2)]-cytidine34 ligase

Reaction: [tRNA(Ile2)]-2-agmatinylcytidine34 (MNXM148694) + 4 H(+) (MNXM1) + AMP (MNXM728294) + 2 phosphate (MNXM9) = [tRNA(Ile2)]-cytidine34 (MNXM22233) + agmatine (MNXM328) + ATP (MNXM3) + H2O (WATER)
Mass and charge balanced.
EC numbers: 6.3.4.22 (tRNA(Ile)(2)-agmatinylcytidine synthase)

The same reaction in each source database:
- KEGG R10496 (agmatine:[tRNA(Ile2)]-cytidine34 ligase): ATP + Agmatine + [tRNA(Ile2)]-cytidine34 + H2O <=> [tRNA(Ile2)]-2-agmatinylcytidine34 + AMP + 2 Orthophosphate
